EC 2.7.8.29: L-serine-phosphatidylethanolamine phosphatidyltransferase (BRENDA)
KEGG pathways: Biosynthesis of secondary metabolites; Glycerophospholipid metabolism
MetaCyc pathways: phosphatidylethanolamine biosynthesis III; phosphatidylserine biosynthesis I; phosphatidylserine biosynthesis II; superpathway of phospholipid biosynthesis II (plants)

Protein in Mus musculus: studied in [Arikketh 2008, Guo 2007, Bergo 2002]; Ptdss2 (Q9Z1X2) [Stone 1999]; Ptdss1 (Q99LH2), Ptdss2 (Q9Z1X2) [Kimura 2013]
Natural substrates and products in Mus musculus: L-1-phosphatidylcholine + L-serine <=> L-1-phosphatidylserine + choline (isozyme PSS1) [Kimura 2013]; L-1-phosphatidylethanolamine + L-serine <=> L-1-phosphatidylserine + ethanolamine (isozyme PSS2) [Kimura 2013]
Substrates and products in Mus musculus: L-1-phosphatidylethanolamine + L-serine -> L-1-phosphatidylserine + ethanolamine [Stone 1999, Kimura 2013]; 1,2-diacylphosphatidylethanolamine + L-serine -> ? (the substrate is 6times better utilized than phosphatidylethanolamine plasmalogen) [Kimura 2013]; the enzyme synthesizes docosahexaenoic acid-phosphatidylserine much more efficiently than phosphatidylserine containing either 18:1 or 20:4 at the sn-2 position. Although no sn-1 fatty acyl preference is noted, phosphatidylserine synthase 2 exhibits significant preference toward docosahexaenoic acid compared with 18:1 or 20:4 at the sn-2 position [Kimura 2013]; isozyme PSS1 shows a 2fold higher preference for sn-1 18:0 compared with 16:0 when the sn-2 position contains 18:1 [Kimura 2013]; the recombinant FLAG-tagged enzyme is also active with phosphatidylethanolamine plasmalogen, [C18(plasm),22:6-PS], which is six times less effective as a substrate than the corresponding ester-linked phosphatidylethanolamine species, the isozyme is active with oleic acid (OA; 18:1n-9), DHA (DHA; 22:6n-3), or arachidonic acid esters. Compounds analysis by mass spectroscopy. A carbonyl group next to the glycerol backbone in the substrate-binding pocket substantially increases the catalytic activity of PSS2. Isozyme PSS2 shows a 10fold preference for sn-1 18:0, when 22:6 is esterified at the sn-2 position. Synthesis of 18:0,22:6-PS is most efficient compared with 18:0,18:1-PS and with 18:0,20:4-PS. Substrate specificity and acyl chain preference of isozyme PS2, overview [Kimura 2013]; phosphatidylethanolamine plasmalogen + L-serine -> ? [Kimura 2013]
Function in Mus musculus: physiological function (intercrosses of mice lacking PSS1, EC 2.7.8.8, and PSS2-/- mice yield mice with three disrupted Pss alleles but no double knockout mice. In PSS1-/-PSS2+/- and PSS1+/-PSS2-/- mice, serine exchange activity is reduced by 65-91%,and the tissue content of phosphatidylserine and phosphatidylethanolamine is also decreased. Elimination of either PSS1 or PSS2, but not both, is compatible with mouse viability, mice can tolerate as little as 10% of normal total serine-exchange activity, and mice survive with significantly reduced phosphatidylserine and phosphatidylethanolamine content) [Arikketh 2008]; physiological function (docosahexaenoic acid positively modulates phosphatidylserine biosynthesis. Over-expression of PSS2 alters neither the phosphatidylserine level nor the effect of docosahexaenoic acid on phosphatidylserine increase) [Guo 2007]; physiological function (expression of PSS2 in ethanolamine-requiring mutant Chinese hamster ovary cells defective in PSS1, reverses the ethanolamine auxotrophy. However, the phosphatidylethanolamine content is not normalized unless the culture medium is supplemented with ethanolamine. In both mutant chinese hamster ovary cells and hepatoma cells transfected with PSS2 cDNA the rate of synthesis of phosphatidylserine and phosphatidylserine-derived phosphatidylethanolamine does not exceed that in parental chinese hamster ovary cells or control McArdle cells, respectively. Expression of murine PSS2 in McArdle cells does not inhibit phosphatidylethanolamine synthesis via the CDP-ethanolamine pathway, whereas expression of similar levels of PSS1 activity inhibit this pathway by approx. 50%) [Stone 1999]; physiological function (the ability of testis extracts from PSS2-deficient mice to catalyze serine exchange is reduced by more than 95%, reductions of 90% are found in the brain and liver. There are no perturbations in the phospholipid content of any of these tissues. The expression of PSS1, EC 2.7.8.8, is not upregulated in Pss2-deficient cells and tissues. Testis weight is reduced in Pss2-deficient mice, and some of the male mice are infertile) [Bergo 2002]; metabolism (phosphatidylserine is synthesized in mammalian cells by two integral membrane proteins, PS synthase 1 and 2 (PSS1 and PSS2). These enzymes catalyze the formation of phosphatidylserine by an exchange reaction in which serine replaces the head group of the corresponding substrate phospholipids, phosphatidylcholine (PC) for isozyme PSS1 and phosphatidylethanolamine (PE) for isozyme PSS2) [Kimura 2013]
Function in Mus musculus: physiological function (the enzyme plays a key role in phosphatidylserine accumulation in brain and testis through high activity toward docosahexaenoic acid-containing substrates) [Kimura 2013]; physiological function (isozyme PSS2 may play a key role in phosphatidylserine accumulation in brain and testis through high activity toward DHA-containing substrates that are abundant in these tissues) [Kimura 2013]
Expression in Mus musculus: docosahexaenoic acid positively modulates phosphatidylserine biosynthesis but does not affect mRNA levels of PSS2 [Guo 2007]
Localisation in Mus musculus: endoplasmic reticulum [Kimura 2013]; membrane [Kimura 2013]; membrane (integral membrane protein) [Kimura 2013]; microsome [Kimura 2013]; mitochondrial membrane [Kimura 2013]
Source tissue in Mus musculus: Neuro-2a cell [Guo 2007]; liver [Stone 1999]; brown fat (high level of expression) [Bergo 2002]; myometrium (high level of expression) [Bergo 2002]; neuron (high level of expression) [Bergo 2002]; Sertoli cell (very high expression) [Bergo 2002]; brain [Kimura 2013]; isozyme PSS1 is ubiquitously expressed [Kimura 2013]; isozyme PSS2 is expressed in a tissue-specific manner. It is highly expressed in tissues such as brain and testis, where docosahexaenoic acid (DHA, 22:6n-3) is also highly enriched [Kimura 2013]; Purkinje neuron [Kimura 2013]; Sertoli cell [Kimura 2013]; testis [Kimura 2013]
Subunits in Mus musculus: x * 50000, calculated from amino acid sequence [Kimura 2013]; x * 50000, about, recombinant FLAG-tagged PSS2, SDS-PAGE [Kimura 2013]
Molecular weight in Mus musculus: 50000 Da [Kimura 2013]; 50000 Da (x * 50000, calculated from amino acid sequence) [Kimura 2013]
pH optimum in Mus musculus: 7.4 (assay at) [Kimura 2013]
Temperature optimum in Mus musculus: 37 °C (assay at) [Kimura 2013]
Cloning in Mus musculus: expression in McArdle cell and in ethanolamine-requiring mutant Chinese hamster ovary cells defective in PSS1, EC 2.7.8.29 [Stone 1999]; expressed in HEK-293 cells [Kimura 2013]; gene PTDSS2, functional recombinant overexpression of FLAG-tagged PSS2 isozyme in HEK-293 and CHO-K1 cells [Kimura 2013]
Purification in Mus musculus: anti-FLAG M2 affinity gel chromatography [Kimura 2013]; purification of functional recombinant FLAG-tagged PSS2 from HEK-293 and CHO-K1 cell microsomes by ultracentrifugation, immunoaffinity chromatography [Kimura 2013]
Names used in Mus musculus: PSS2 [Stone 1999, Kimura 2013]; phosphatidylserine synthase 1 [Kimura 2013]; phosphatidylserine synthase 2 [Kimura 2013]; PS synthase 1 [Kimura 2013]; PS synthase 2 [Kimura 2013]; PSS1 [Kimura 2013]; PTDSS2 [Kimura 2013]

Protein in Homo sapiens: studied in [Guo 2007]; PTDSS2 (Q9BVG9) [Tomohiro 2009]; PTDSS1 (P48651) [Whyte 2015]; PTDSS1 (P48651), PTDSS2 (Q9BVG9) [Sousa 2014]
Natural substrates and products in Homo sapiens: L-1-phosphatidylcholine + L-serine <=> L-1-phosphatidylserine + choline (isozyme PSS1) [Sousa 2014]; L-1-phosphatidylethanolamine + L-serine <=> L-1-phosphatidylserine + ethanolamine (isozyme PSS2) [Sousa 2014]
Substrates and products in Homo sapiens: L-1-phosphatidylethanolamine + L-serine -> L-1-phosphatidylserine + ethanolamine [Tomohiro 2009]; no substrate: phosphatidylcholine [Tomohiro 2009]
Metals and ions in Homo sapiens: Ca2+ (required) [Tomohiro 2009]
Inhibitors (-) in Homo sapiens: phosphatidylserine (product inhibition) [Tomohiro 2009]; (3-sn-phosphatidyl)-L-serine (end-product inhibition of isozyme PSS1; strong end-product inhibition of isozyme PSS1) [Sousa 2014]; addition of phosphatidylcholine instead of phosphatidylserine does not reduce the rate of phosphatidylserine synthesis [Sousa 2014]
KM in Homo sapiens: 0.12 mM for L-serine (pH 7.5, 37°C) [Tomohiro 2009]
Specific activity in Homo sapiens: 1 µmol/min/mg (pH 7.5, 37°C) [Tomohiro 2009]
Function in Homo sapiens: physiological function (docosahexaenoic acid positively modulates phosphatidylserine biosynthesis. Over-expression of PSS2 alters neither the phosphatidylserine level nor the effect of docosahexaenoic acid on phosphatidylserine increase) [Guo 2007]; malfunction (mutation W277R of PTDSS1 encoding phosphatidylserine synthase 1 causes Lenz-Majewski hyperostotic dwarfism with hyperphosphoserinuria. Lenz-Majewski hyperostotic dwarfism (LMHD) is an ultra-rare Mendelian craniotubular dysostosis that causes skeletal dysmorphism and widely distributed osteosclerosis. In vivo, PTDSS1 defects cause LMHD and support enhanced biosynthesis of PTDS in the pathogenesis of LMHD, while in vitro, these PTDSS1 mutations are gain-of-function and increase PTDS production. Phenotype, overview) [Whyte 2015]; physiological function (isozyme PSS1 promotes the biosynthesis of phosphatidylserine (PTDS), which is a functional constituent of lipid bilayers. PTDS binds calcium within matrix vesicles to engender hydroxyapatite crystal formation, and may enhance mesenchymal stem cell differentiation leading to osteogenesis) [Whyte 2015]; malfunction (gain-of-function mutation of PTDSS1 encoding phosphatidylserine synthase 1, a causative heterozygous missense mutations in gene PTDSS1, causes Lenz-Majewski syndrome (LMS), a syndrome of intellectual disability and multiple congenital anomalies that features generalized craniotubular hyperostosis. End-product inhibition of PSS1 by phosphatidylserine is markedly reduced in the mutant. The gain-of-function mutation is associated with regulatory dysfunction of PSS1. Phenotypes, overview) [Sousa 2014]; metabolism (link between phosphatidylserine synthesis and bone metabolism) [Sousa 2014]; physiological function (isozyme PSS1 is one of two enzymes involved in the production of phosphatidylserine) [Sousa 2014]
Expression in Homo sapiens: docosahexaenoic acid positively modulates phosphatidylserine biosynthesis but does not affect mRNA levels of PSS2 [Guo 2007]
Localisation in Homo sapiens: endoplasmic reticulum [Sousa 2014]; membrane (integral membrane protein, membrane topology overview) [Sousa 2014]; mitochondrial membrane [Sousa 2014]
Source tissue in Homo sapiens: HEK-293 cell [Guo 2007]; bone [Whyte 2015]; fibroblast [Sousa 2014]
Variants in Homo sapiens: W277R (naturally occuring mutation in gene PTDSS1 causing Lenz-Majewski hyperostotic dwarfism with hyperphosphoserinuria, the patient shows hyperostosis and osteosclerosis resulting from accelerated bone formation, and increased PTDS biosynthesis caused by the PTDSS1 mutation leading to hyperphosphoserinuria, phenotype) [Whyte 2015]; L265P (naturally gain-of-function mutation mutation of PSS1) [Sousa 2014]; P269L (naturally gain-of-function mutation mutation of PSS1) [Sousa 2014]; P269S (naturally gain-of-function mutation mutation of PSS1) [Sousa 2014]; Q353R (naturally gain-of-function mutation mutation of PSS1, which resides in a separate cytosolic domain and has only s slight effect on enzyme activity) [Sousa 2014]
Subunits in Homo sapiens: x * 50000, SDS-PAGE of epitope-tagged recombinant protein [Tomohiro 2009]
Molecular weight in Homo sapiens: 50000 Da (x * 50000, SDS-PAGE of epitope-tagged recombinant protein) [Tomohiro 2009]
pH optimum in Homo sapiens: 7.5 [Tomohiro 2009]
Cloning in Homo sapiens: expression in HeLa cell [Tomohiro 2009]; gene PTDSS1 [Whyte 2015, Sousa 2014]; gene PTDSS1, expression analysis [Sousa 2014]
Purification in Homo sapiens: epitope-tagged recombinant protein [Tomohiro 2009]
Names used in Homo sapiens: phosphatidylserine synthase 1 [Whyte 2015, Sousa 2014]; PSS1 [Whyte 2015, Sousa 2014]; PTDSS1 [Whyte 2015, Sousa 2014]; phosphatidylserine synthase 2 [Sousa 2014]; PSS2 [Sousa 2014]; PTDSS2 [Sousa 2014]; serine-phosphatidylcholine phosphatidyltransferase [Sousa 2014]; serine-phosphatidylethanolamine phosphatidyltransferase [Sousa 2014]

Protein in Cricetulus griseus: PTDSS2 (O08888) [Yu 2004, Grandmaison 2004, Guo 2007, Kuge 1997, Saito 1998, Kuge 1999, Stone 2000, Kuge 2003]
Substrates and products in Cricetulus griseus: L-1-phosphatidylethanolamine + L-serine -> L-1-phosphatidylserine + ethanolamine [Kuge 2003]
Activators (+) in Cricetulus griseus: phosphatidylserine biosynthesis in Chinese hamster ovary cells increases 2.5fold during UV-induced apoptosis. When cells are exposed to UV light to induce apoptosis, phosphatidylserine biosynthesis is stimulated 2fold in PSS II-expressing cells [Yu 2004]
Inhibitors (-) in Cricetulus griseus: phosphatidylserine The phosphatidylserine synthesis in a CHO cell mutant which lacks PSS I, EC 2.7.8.8, but has normal PSS II activity, is almost completely inhibited by the addition of phosphatidylserine to the culture medium, like that in the wild-type CHO-K1 cells. The phosphatidylserine synthesis in a PSS II-overproducing stable transformant is reduced by 35% upon addition of phosphatidylserine. Residue Arg-97 is critical for the exogenous phosphatidylserine-mediated inhibition [Kuge 1999]; not inhibitory: phosphatidylethanolamine, phosphatidylcholine [Kuge 2003]; phosphatidylserine (inhibition of purified enzyme and the crude enzyme in a membrane fraction) [Kuge 2003]
Specific activity in Cricetulus griseus: 0.26 µmol/min/mg (substrate L-serine, pH 7.5, 37°C) [Kuge 2003]; 0.51 µmol/min/mg (substrate L-1-phosphatidylethanolamine, pH 7.5, 37°C) [Kuge 2003]
Function in Cricetulus griseus: physiological function (phosphatidylserine biosynthesis in Chinese hamster ovary cells increases 2.5fold during UV-induced apoptosis and is not reversed by caspase inhibitor, Z-VAD-FMK, i.e. benzyloxycarbonyl-Val-Ala-DL-Asp-fluoromethylketone. Stimulation of synthesis is less specific for phosphatidylserine as similar levels of stimulation are observed for sphingomyelin biosynthesis. PSS I- , EC 2.7.8.8, or PSS II-expressing cells have higher basal levels of phosphatidylserine biosynthesis compared with vector control cells. When cells are exposed to UV light to induce apoptosis, phosphatidylserine biosynthesis is further stimulated 1.5- and 2fold in PSS I- and PSS II-expressing cells respectively. Cells overexpressing PSS I and II are actually resistant to UV-induced apoptosis) [Yu 2004]; physiological function (induced apoptosis with staurosporine in four Chinese hamster ovary cell lines that are deficient in PSS1, EC 2.7.8.8, and/or PSS2. In all cell lines, regardless of their content of PSS1 and/or PSS2, apoptosis occurrs to approximately the same extent, and within approximately the same time frame, as in parental CHO-K1 cells. Cells that are deficient in either PSS1 or PSS2, as well as cells that are deficient in both PSS1 and PSS2, externalize normal amounts of phosphatidylserine) [Grandmaison 2004]; physiological function (docosahexaenoic acid positively modulates phosphatidylserine biosynthesis. Over-expression of PSS2 alters neither the phosphatidylserine level nor the effect of docosahexaenoic acid on phosphatidylserine increase) [Guo 2007]; physiological function (introduction of the pssB cDNA into CHO-K1 cells results in striking increases in both the serine and ethanolamine base exchange activities. The pssB cDNA is incapable of increasing the choline base exchange activity. The expression of the pssB gene in Sf9 insect cells also results in striking increases in both serine and ethanolamine base exchange activities. The pssB cDNA transforms a phosphatidylserine-auxotrophic mutant of CHO-K1 cells lacking PSS I, EC 2.7.8.8, to phosphatidylserine prototrophy. The phosphatidylserine content of the resultant transformant grown without exogenous phosphatidylserine for 2 days is 4-fold that of the mutant and similar to that of CHO-K1 cells, indicating that the pssB cDNA complements the phosphatidylserine biosynthetic defect of the PSS I-lacking mutant) [Kuge 1997]; physiological function (mutant defective in PSS II show 5% of the activity in the homogenate CHO-K1 cells and 10% of the activity in the homogenate of cells lacking PSS I, EC 2.7.8.8. The PSS II mutant grows well in medium supplemented with phosphatidylserine. However, in the medium supplemented with phosphatidylethanolamine, the PSS II-mutant is incapable of growth. In the medium with exogenous phosphatidylethanolamine, the PSS II-mutant is defective in phosphatidylserine biosynthesis) [Saito 1998]
Function in Cricetulus griseus: physiological function PSS II activity is inhibited by exogenous phosphatidylserine and overproduction of PSS II leads to the loss of normal control of PSS II activity by exogenous phosphatidylserine. PSS II-overproducing cells cultivated without exogenous phosphatidylserine exhibit a normal phosphatidylserine biosynthetic rate similar to that in CHO-K1 cells. Stable transformation of R97K mutant PSS II, leads to a 4fold higher phosphatidylserine biosynthetic rate [Kuge 1999]
Expression in Cricetulus griseus: docosahexaenoic acid positively modulates phosphatidylserine biosynthesis but does not affect mRNA levels of PSS2 [Guo 2007]
Localisation in Cricetulus griseus: membrane (PSS2 of CHO-K1 cells is present only in mitochondria-associated membranes) [Stone 2000]; mitochondrion (PSS2 of CHO-K1 cells is present only in mitochondria-associated membranes) [Stone 2000]
Source tissue in Cricetulus griseus: CHO cell [Grandmaison 2004, Kuge 1997, Kuge 1999]; CHO-K1 cell [Saito 1998, Stone 2000]
Variants in Cricetulus griseus: R97K in contrast to the PSS II wild-type transformant, the R97K transformant exhibits 4fold higher phosphatidylserine biosynthetic activity than that in CHO-K1 cells. The phosphatidylserine biosynthesis in the R97K transformant is not inhibited at all but elevated by the addition of phosphatidylserine [Kuge 1999]
Subunits in Cricetulus griseus: x * 55000, SDS-PAGE [Kuge 2003]
Molecular weight in Cricetulus griseus: 55000 Da (x * 55000, SDS-PAGE) [Kuge 2003]
Cloning in Cricetulus griseus: expression in CHO cell and Sf9 cell [Kuge 1997]; expression of FLAG- and HA peptide-tagged form [Kuge 2003]
Purification in Cricetulus griseus: recombinant protein [Kuge 2003]
Names used in Cricetulus griseus: PSSII [Yu 2004]; pssB [Kuge 1997]; PSS-2 [Saito 1998]

Protein in Rattus norvegicus: studied in [Wen 2007, Stone 2000]
Expression in Rattus norvegicus: the mRNA expression of phosphatidylserine synthase 1, EC 2.7.8.8, and PSS2 is not reduced by ethanol [Wen 2007]
Localisation in Rattus norvegicus: membrane (PSS2 of CHO-K1 cells is restricted to mitochondria-associated membranes) [Stone 2000]; mitochondrion (PSS2 of CHO-K1 cells is restricted to mitochondria-associated membranes) [Stone 2000]
Source tissue in Rattus norvegicus: brain (developing rat brain) [Wen 2007]; McA-RH7777 cell [Stone 2000]
Application in Rattus norvegicus: medicine (the phosphatidylserine biosynthetic activity of brain, especially for 18:0, 22:6-phosphatidylserine production, is hampered significantly by maternal exposure to ethanol. Phosphatidylserine levels are consistently reduced significantly in brain cortices of the pups from ethanol-exposed dams, due mainly to the depletion of 18:0, 22:6-phosphatidylserine. The mRNA expression of phosphatidylserine synthase 1, EC 2.7.8.8, and PSS2 is not reduced by ethanol) [Wen 2007]
Names used in Rattus norvegicus: phosphatidylserine synthetase 2 [Wen 2007]; PtdSer synthase 2 [Wen 2007]

References:
[Yu 2004] Yu, A.; McMaster, C.R.; Byers, D.M.; Ridgway, N.D.; Cook, H.W. Resistance to UV-induced apoptosis in Chinese-hamster ovary cells overexpressing phosphatidylserine synthases (2004), Biochem. J., 381, 609-618.
[Grandmaison 2004] Grandmaison, P.A.; Nanowski, T.S.; Vance, J.E. Externalization of phosphatidylserine during apoptosis does not specifically require either isoform of phosphatidylserine synthase (2004), Biochim. Biophys. Acta, 1636, 1-11.
[Wen 2007] Wen, Z.; Kim, H.Y. Inhibition of phosphatidylserine biosynthesis in developing rat brain by maternal exposure to ethanol (2007), J. Neurosci. Res., 85, 1568-1578.
[Arikketh 2008] Arikketh, D.; Nelson, R.; Vance, J.E. Defining the importance of phosphatidylserine synthase-1 (PSS1): unexpected viability of PSS1-deficient mice (2008), J. Biol. Chem., 283, 12888-12897.
[Guo 2007] Guo, M.; Stockert, L.; Akbar, M.; Kim, H.Y. Neuronal specific increase of phosphatidylserine by docosahexaenoic acid (2007), J. Mol. Neurosci., 33, 67-73.
[Stone 1999] Stone, S.J.; Vance, J.E. Cloning and expression of murine liver phosphatidylserine synthase (PSS)-2: differential regulation of phospholipid metabolism by PSS1 and PSS2 (1999), Biochem. J., 342, 57-64.
[Tomohiro 2009] Tomohiro, S.; Kawaguti, A.; Kawabe, Y.; Kitada, S.; Kuge, O. Purification and characterization of human phosphatidylserine synthases 1 and 2 (2009), Biochem. J., 418, 421-429.
[Kuge 1997] Kuge, O.; Saito, K.; Nishijima, M. Cloning of a Chinese hamster ovary (CHO) cDNA encoding phosphatidylserine synthase (PSS) II, overexpression of which suppresses the phosphatidylserine biosynthetic defect of a PSS I-lacking mutant of CHO-K1 cells (1997), J. Biol. Chem., 272, 19133-19139.
[Saito 1998] Saito, K.; Nishijima, M.; Kuge, O. Genetic evidence that phosphatidylserine synthase II catalyzes the conversion of phosphatidylethanolamine to phosphatidylserine in Chinese hamster ovary cells (1998), J. Biol. Chem., 273, 17199-17205.
[Kuge 1999] Kuge, O.; Saito, K.; Nishijima, M.; J. Biol. Chem. 274, 23844-23849 (1999) Control of phosphatidylserine synthase II activity in Chinese hamster ovary cells
[Stone 2000] Stone, S.J.; Vance, J.E. Phosphatidylserine synthase-1 and -2 are localized to mitochondria-associated membranes (2000), J. Biol. Chem., 275, 34534-34540.
[Bergo 2002] Bergo, M.O.; Gavino, B.J.; Steenbergen, R.; Sturbois, B.; Parlow, A.F.; Sanan, D.A.; Skarnes, W.C.; Vance, J.E.; Young, S.G. Defining the importance of phosphatidylserine synthase 2 in mice (2002), J. Biol. Chem., 277, 47701-47708.
[Kuge 2003] Kuge, O.; Hasegawa, K.; Ohsawa, T.; Saito, K.; Nishijima, M. Purification and characterization of Chinese hamster phosphatidylserine synthase 2 (2003), J. Biol. Chem., 278, 42692-42698.
[Kimura 2013] Kimura, A.K.; Kim, H.Y. Phosphatidylserine synthase 2: high efficiency for synthesizing phosphatidylserine containing docosahexaenoic acid (2013), J. Lipid Res., 54, 214-222.
[Whyte 2015] Whyte, M.P.; Blythe, A.; McAlister, W.H.; Nenninger, A.R.; Bijanki, V.N.; Mumm, S. Lenz-Majewski hyperostotic dwarfism with hyperphosphoserinuria from a novel mutation in PTDSS1 encoding phosphatidylserine synthase 1 (2015), J. Bone Miner. Res., 30, 606-614.
[Sousa 2014] Sousa, S.B.; Jenkins, D.; Chanudet, E.; Tasseva, G.; Ishida, M.; Anderson, G.; Docker, J.; Ryten, M.; Sa, J.; Saraiva, J.M.; Barnicoat, A.; Scott, R.; Calder, A.; Wattanasirichaigoon, D.; Chrzanowska, K.; Simandlova, M.; Van Maldergem, L.; Stanier, P.; Beales, P.L.; Vance, J.E.; Moore, G.E. Gain-of-function mutations in the phosphatidylserine synthase 1 (PTDSS1) gene cause Lenz-Majewski syndrome (2014), Nat. Genet., 46, 70-76.